Ryanodine
Sus scrofa, Comparative Toxicogenomics Database, MeSH D012433

Ryanodine binds to protein:
- RYR1, RYR2 (PMID 11278295)

Ryanodine binds to protein mutant form:
- RYR1 (PMID 11278295)

Interactions in context:
- 5'-adenylyl (beta,gamma-methylene)diphosphonate affects the reaction [Ryanodine binds to RYR1 protein] (PMID 11278295)
- Caffeine promotes the reaction [Ryanodine binds to RYR1 protein] (PMID 11278295)
- Caffeine promotes the reaction [Ryanodine binds to RYR1 protein mutant form] (PMID 11278295)
- Dantrolene inhibits the reaction [Caffeine promotes the reaction [Ryanodine binds to RYR1 protein]] (PMID 11278295)
- Dantrolene inhibits the reaction [Caffeine promotes the reaction [Ryanodine binds to RYR1 protein mutant form]] (PMID 11278295)
- Dantrolene inhibits the reaction [Ryanodine binds to RYR1 protein] (PMID 11278295)
- Dantrolene inhibits the reaction [Ryanodine binds to RYR1 protein mutant form] (PMID 11278295)
- Dantrolene inhibits the reaction [Strontium promotes the reaction [Ryanodine binds to RYR1 protein]] (PMID 11278295)
- Strontium promotes the reaction [Ryanodine binds to RYR1 protein] (PMID 11278295)
- Strontium promotes the reaction [Ryanodine binds to RYR1 protein mutant form] (PMID 11278295)
